Pathway: dimethylallyl diphosphate biosynthesis
Organism: Alkaliphilus metalliredigens (strain QYMF)

Class: Isoprenoid biosynthesis

Sub-pathway: dimethylallyl diphosphate from (2E)-4-hydroxy-3-methylbutenyl diphosphate
Step 1 of 1: 4-hydroxy-3-methylbut-2-enyl diphosphate reductase, gene ispH (Amet_2625), UniProt A6TRF9, EC 1.17.7.4
  isopentenyl diphosphate + 2 oxidized [2Fe-2S]-[ferredoxin] + H2O = (2E)-4-hydroxy-3-methylbut-2-enyl diphosphate + 2 reduced [2Fe-2S]-[ferredoxin] + 2 H(+) [RHEA:24488]
  dimethylallyl diphosphate + 2 oxidized [2Fe-2S]-[ferredoxin] + H2O = (2E)-4-hydroxy-3-methylbut-2-enyl diphosphate + 2 reduced [2Fe-2S]-[ferredoxin] + 2 H(+) [RHEA:24825]
  Cofactors: [4Fe-4S] cluster
  Function: Catalyzes the conversion of 1-hydroxy-2-methyl-2-(E)-butenyl 4-diphosphate (HMBPP) into a mixture of isopentenyl diphosphate (IPP) and dimethylallyl diphosphate (DMAPP). Acts in the terminal step of the DOXP/MEP pathway for isoprenoid precursor biosynthesis.
  Evidence for the pathway: by sequence model
